IMP Biosynthesis in an unnamed organism
Subsystem of Thomas2014 - The effect of aspirin resistance on platelet metabolism (constraint-based modelling) (BioModels MODEL1401290000), a genome-scale metabolic model of an unnamed organism. It holds 10 reactions and 6 genes.

1. glutamine phosphoribosyldiphosphate amidotransferase, EC 2.4.2.14
   5-Phospho-alpha-D-ribose 1-diphosphate cytosol + L-Glutamine cytosol + H2O cytosol => Diphosphate cytosol + 5-Phospho-beta-D-ribosylamine cytosol + L-Glutamate cytosol  (cytosol)
   Genes: 5471

2. phosphoribosylglycinamide synthase, EC 6.3.4.13
   Glycine cytosol + ATP cytosol + 5-Phospho-beta-D-ribosylamine cytosol <=> ADP cytosol + Phosphate cytosol + N1-(5-Phospho-D-ribosyl)glycinamide cytosol + H+ cytosol  (cytosol)
   Genes: 2618

3. phosphoribosylglycinamide formyltransferase, EC 2.1.2.2
   10-Formyltetrahydrofolate cytosol + N1-(5-Phospho-D-ribosyl)glycinamide cytosol <=> H+ cytosol + N2-Formyl-N1-(5-phospho-D-ribosyl)glycinamide cytosol + 5,6,7,8-Tetrahydrofolate cytosol  (cytosol)
   Genes: 2618

4. phosphoribosylformylglycinamidine synthase, EC 6.3.5.3
   N2-Formyl-N1-(5-phospho-D-ribosyl)glycinamide cytosol + ATP cytosol + L-Glutamine cytosol + H2O cytosol => Phosphate cytosol + H+ cytosol + 2-(Formamido)-N1-(5-phospho-D-ribosyl)acetamidine cytosol + L-Glutamate cytosol + ADP cytosol  (cytosol)
   Genes: 5198

5. phosphoribosylaminoimidazole synthase, EC 6.3.3.1
   ATP cytosol + 2-(Formamido)-N1-(5-phospho-D-ribosyl)acetamidine cytosol => ADP cytosol + Phosphate cytosol + 2 H+ cytosol + 5-amino-1-(5-phospho-D-ribosyl)imidazole cytosol  (cytosol)
   Genes: 2618

6. phosphoribosylaminoimidazole carboxylase, EC 4.1.1.21
   CO2 cytosol + 5-amino-1-(5-phospho-D-ribosyl)imidazole cytosol <=> H+ cytosol + 5-amino-1-(5-phospho-D-ribosyl)imidazole-4-carboxylate cytosol  (cytosol)
   Genes: 10606

7. phosphoribosylaminoimidazolesuccinocarboxamide synthase
   L-Aspartate cytosol + 5-amino-1-(5-phospho-D-ribosyl)imidazole-4-carboxylate cytosol + ATP cytosol <=> ADP cytosol + Phosphate cytosol + H+ cytosol + (S)-2-[5-Amino-1-(5-phospho-D-ribosyl)imidazole-4-carboxamido]succinate cytosol  (cytosol)
   Genes: 10606

8. adenylosuccinate lyase
   (S)-2-[5-Amino-1-(5-phospho-D-ribosyl)imidazole-4-carboxamido]succinate cytosol => Fumarate cytosol + 5-Amino-1-(5-Phospho-D-ribosyl)imidazole-4-carboxamide cytosol  (cytosol)
   Genes: 158

9. phosphoribosylaminoimidazolecarboxamide formyltransferase, EC 2.1.2.3
   5-Amino-1-(5-Phospho-D-ribosyl)imidazole-4-carboxamide cytosol + 10-Formyltetrahydrofolate cytosol <=> 5,6,7,8-Tetrahydrofolate cytosol + 5-Formamido-1-(5-phospho-D-ribosyl)imidazole-4-carboxamide cytosol  (cytosol)
   Genes: 471

10. IMP cyclohydrolase, EC 2.1.2.3, 3.5.4.10
   IMP cytosol + H2O cytosol <=> 5-Formamido-1-(5-phospho-D-ribosyl)imidazole-4-carboxamide cytosol  (cytosol)
   Genes: 471